sodium arsenite (part 28 of 66)
Homo sapiens, Comparative Toxicogenomics Database, MeSH C017947

- [[sodium arsenite results in increased abundance of Arsenic] co-treated with [manganese chloride results in increased abundance of Manganese]] results in decreased expression of KNOP1 mRNA (PMID 39836092)
- [sodium arsenite results in increased abundance of Arsenic] which results in decreased expression of KNOP1 mRNA (PMID 39836092)
- [[sodium arsenite results in increased abundance of Arsenic] co-treated with [manganese chloride results in increased abundance of Manganese]] results in decreased expression of KNTC1 mRNA (PMID 39836092)
- [sodium arsenite results in increased abundance of Arsenic] which results in decreased expression of KNTC1 mRNA (PMID 39836092)
- [[sodium arsenite results in increased abundance of Arsenic] co-treated with [manganese chloride results in increased abundance of Manganese]] results in increased expression of KRABD1 mRNA (PMID 39836092)
- [[sodium arsenite results in increased abundance of Arsenic] co-treated with [manganese chloride results in increased abundance of Manganese]] results in increased expression of KRABD5 mRNA (PMID 39836092)
- [sodium arsenite results in increased abundance of Arsenic] which results in increased expression of KRABD5 mRNA (PMID 39836092)
- 2-tert-butyl-9-fluoro-3,6-dihydro-7H-benz(h)imidazo(4,5-f)isoquinoline-7-one promotes the reaction [[sodium arsenite results in increased abundance of arsenite] which results in decreased expression of KRT1 mRNA] (PMID 32076005)
- Hydrocortisone inhibits the reaction [[sodium arsenite results in increased abundance of arsenite] which results in decreased expression of KRT1 mRNA] (PMID 32076005)
- METTL3 protein promotes the reaction [sodium arsenite results in increased expression of KRT1 protein] (PMID 36368553)
- PRMT1 mutant form inhibits the reaction [sodium arsenite results in decreased expression of KRT1 mRNA] (PMID 23699174)
- sodium arsenite inhibits the reaction [U 0126 results in increased expression of KRT1 mRNA] (PMID 23566955)
- [sodium arsenite results in increased abundance of arsenite] which results in decreased expression of KRT1 mRNA (PMID 32076005)
- STAT3 protein affects the reaction [sodium arsenite results in increased expression of KRT1 protein] (PMID 36368553)
- stattic inhibits the reaction [METTL3 protein promotes the reaction [sodium arsenite results in increased expression of KRT1 protein]] (PMID 36368553)
- U 0126 inhibits the reaction [[sodium arsenite results in increased abundance of arsenite] which results in decreased expression of KRT1 mRNA] (PMID 32076005)
- 2-tert-butyl-9-fluoro-3,6-dihydro-7H-benz(h)imidazo(4,5-f)isoquinoline-7-one promotes the reaction [[sodium arsenite results in increased abundance of arsenite] which results in decreased expression of KRT10 mRNA] (PMID 32076005)
- Hydrocortisone inhibits the reaction [[sodium arsenite results in increased abundance of arsenite] which results in decreased expression of KRT10 mRNA] (PMID 32076005)
- METTL3 protein promotes the reaction [sodium arsenite results in increased expression of KRT10 protein] (PMID 36368553)
- [sodium arsenite results in increased abundance of arsenite] which results in decreased expression of KRT10 mRNA (PMID 32076005)
- STAT3 protein affects the reaction [sodium arsenite results in increased expression of KRT10 protein] (PMID 36368553)
- stattic inhibits the reaction [METTL3 protein promotes the reaction [sodium arsenite results in increased expression of KRT10 protein]] (PMID 36368553)
- U 0126 inhibits the reaction [[sodium arsenite results in increased abundance of arsenite] which results in decreased expression of KRT10 mRNA] (PMID 32076005)
- NFE2L2 protein promotes the reaction [sodium arsenite results in increased expression of KRT16 mRNA] (PMID 18629308)
- [[sodium arsenite results in increased abundance of Arsenic] co-treated with [manganese chloride results in increased abundance of Manganese]] results in decreased expression of KRT18 mRNA (PMID 39836092)
- [sodium arsenite results in increased abundance of Arsenic] which results in decreased expression of KRT18 mRNA (PMID 39836092)
- [[sodium arsenite results in increased abundance of Arsenic] co-treated with [manganese chloride results in increased abundance of Manganese]] results in increased expression of KRT34 mRNA (PMID 39836092)
- [sodium arsenite results in increased abundance of Arsenic] which results in increased expression of KRT34 mRNA (PMID 39836092)
- [[sodium arsenite results in increased abundance of Arsenic] co-treated with [manganese chloride results in increased abundance of Manganese]] results in decreased expression of KRT8 mRNA (PMID 39836092)
- [sodium arsenite results in increased abundance of Arsenic] which results in decreased expression of KRT8 mRNA (PMID 39836092)
- [[sodium arsenite results in increased abundance of Arsenic] co-treated with [manganese chloride results in increased abundance of Manganese]] results in decreased expression of KRT80 mRNA (PMID 39836092)
- [sodium arsenite results in increased abundance of Arsenic] which results in decreased expression of KRT80 mRNA (PMID 39836092)
- [[sodium arsenite results in increased abundance of Arsenic] co-treated with [manganese chloride results in increased abundance of Manganese]] results in increased expression of KRTAP2-3 mRNA (PMID 39836092)
- [sodium arsenite results in increased abundance of Arsenic] which results in increased expression of KRTAP2-3 mRNA (PMID 39836092)
- [[sodium arsenite results in increased abundance of Arsenic] co-treated with [manganese chloride results in increased abundance of Manganese]] results in decreased expression of KSR1 mRNA (PMID 39836092)
- [sodium arsenite results in increased abundance of Arsenic] which results in decreased expression of KTN1 mRNA (PMID 39836092)
- sodium arsenite results in decreased expression of and affects the splicing of L1CAM mRNA (PMID 25879800)
- [[sodium arsenite results in increased abundance of Arsenic] co-treated with [manganese chloride results in increased abundance of Manganese]] results in decreased expression of L1CAM mRNA (PMID 39836092)
- [sodium arsenite results in increased abundance of Arsenic] which results in decreased expression of L1CAM mRNA (PMID 39836092)
- [sodium arsenite results in increased abundance of Arsenic] which results in decreased expression of LAD1 mRNA (PMID 39836092)
- [[sodium arsenite results in increased abundance of Arsenic] co-treated with [manganese chloride results in increased abundance of Manganese]] results in decreased expression of LAMA1 mRNA (PMID 39836092)
- [sodium arsenite results in increased abundance of Arsenic] which results in decreased expression of LAMA1 mRNA (PMID 39836092)
- [sodium arsenite results in increased abundance of Arsenic] which results in increased expression of LAMA4 mRNA (PMID 39836092)
- [[sodium arsenite results in increased abundance of Arsenic] co-treated with [manganese chloride results in increased abundance of Manganese]] results in decreased expression of LAMB1 mRNA (PMID 39836092)
- [sodium arsenite results in increased abundance of Arsenic] which results in decreased expression of LAMB1 mRNA (PMID 39836092)
- [[sodium arsenite results in increased abundance of Arsenic] co-treated with [manganese chloride results in increased abundance of Manganese]] results in decreased expression of LAMB2 mRNA (PMID 39836092)
- [sodium arsenite results in increased abundance of Arsenic] which results in decreased expression of LAMB2 mRNA (PMID 39836092)
- Curcumin promotes the reaction [sodium arsenite results in increased expression of LAMP1 protein] (PMID 34758851)
- NFE2L2 protein affects the reaction [Curcumin promotes the reaction [sodium arsenite results in increased expression of LAMP1 protein]] (PMID 34758851)
- [sodium arsenite results in increased abundance of arsenite] which results in decreased expression of LAMP1 protein (PMID 31781319)
- [sodium arsenite results in increased abundance of arsenite] which results in decreased expression of LAMP2 protein (PMID 31781319)
- [sodium arsenite co-treated with Tretinoin] results in increased expression of LAMTOR1 protein (PMID 39571964)
- [[sodium arsenite results in increased abundance of Arsenic] co-treated with [manganese chloride results in increased abundance of Manganese]] results in decreased expression of LAMTOR1 mRNA (PMID 39836092)
- [sodium arsenite results in increased abundance of Arsenic] which results in decreased expression of LAMTOR1 mRNA (PMID 39836092)
- [[sodium arsenite results in increased abundance of Arsenic] co-treated with [manganese chloride results in increased abundance of Manganese]] results in increased expression of LAMTOR3 mRNA (PMID 39836092)
- [sodium arsenite results in increased abundance of Arsenic] which results in increased expression of LAMTOR3 mRNA (PMID 39836092)
- [sodium arsenite results in increased abundance of Arsenic] which results in increased expression of LAMTOR5 mRNA (PMID 39836092)
- [[sodium arsenite results in increased abundance of Arsenic] co-treated with [manganese chloride results in increased abundance of Manganese]] results in increased expression of LAP3 mRNA (PMID 39836092)
- [sodium arsenite results in increased abundance of Arsenic] which results in increased expression of LAP3 mRNA (PMID 39836092)
- [sodium arsenite results in increased abundance of Arsenic] which results in decreased expression of LARP1B mRNA (PMID 39836092)
- [[sodium arsenite results in increased abundance of Arsenic] co-treated with [manganese chloride results in increased abundance of Manganese]] results in increased expression of LARP4 mRNA (PMID 39836092)
- [sodium arsenite results in increased abundance of Arsenic] which results in increased expression of LARP4 mRNA (PMID 39836092)
- sodium arsenite inhibits the reaction [LARP4B protein binds to Ribonucleotides] (PMID 30528433)
- [sodium arsenite results in increased abundance of Arsenic] which results in increased expression of LATS1 mRNA (PMID 39836092)
- [[sodium arsenite results in increased abundance of Arsenic] co-treated with [manganese chloride results in increased abundance of Manganese]] results in increased expression of LAYN mRNA (PMID 39836092)
- [sodium arsenite results in increased abundance of Arsenic] which results in increased expression of LAYN mRNA (PMID 39836092)
- [sodium arsenite co-treated with Tretinoin] results in decreased expression of LBH protein (PMID 39571964)
- [[sodium arsenite results in increased abundance of Arsenic] co-treated with [manganese chloride results in increased abundance of Manganese]] results in decreased expression of LBH mRNA (PMID 39836092)
- [sodium arsenite results in increased abundance of Arsenic] which results in decreased expression of LBH mRNA (PMID 39836092)
- [[sodium arsenite results in increased abundance of Arsenic] co-treated with [manganese chloride results in increased abundance of Manganese]] results in decreased expression of LCE1E mRNA (PMID 39836092)
- [sodium arsenite results in increased abundance of Arsenic] which results in decreased expression of LCMT1 mRNA (PMID 39836092)
- 3-(4-methylphenylsulfonyl)-2-propenenitrile inhibits the reaction [sodium arsenite results in increased expression of LCN2 mRNA] (PMID 24570342)
- LCN2 mutant form inhibits the reaction [sodium arsenite results in decreased expression of NFKBIB protein] (PMID 24570342)
- LCN2 mutant form inhibits the reaction [sodium arsenite results in increased expression of PTGS2 mRNA] (PMID 24570342)
- sodium arsenite promotes the reaction [NFKB1 protein binds to LCN2 promoter] (PMID 24570342)
- sodium arsenite promotes the reaction [RELA protein binds to LCN2 promoter] (PMID 24570342)
- [sodium arsenite results in increased abundance of Arsenic] which results in decreased expression of LDAH mRNA (PMID 39836092)
- [Polystyrenes results in increased abundance of Microplastics] promotes the reaction [sodium arsenite results in increased secretion of LDHA protein] (PMID 38100851)
- PRAP1 protein inhibits the reaction [sodium arsenite results in increased secretion of LDHA protein] (PMID 39095385)
- [[sodium arsenite results in increased abundance of Arsenic] co-treated with [manganese chloride results in increased abundance of Manganese]] results in decreased expression of LDLRAP1 mRNA (PMID 39836092)
- [sodium arsenite results in increased abundance of Arsenic] which results in decreased expression of LDLRAP1 mRNA (PMID 39836092)
- [sodium arsenite results in increased abundance of Arsenic] which results in decreased expression of LEMD3 mRNA (PMID 39836092)
- [[sodium arsenite results in increased abundance of Arsenic] co-treated with [manganese chloride results in increased abundance of Manganese]] results in decreased expression of LENG8 mRNA (PMID 39836092)
- [sodium arsenite results in increased abundance of Arsenic] which results in decreased expression of LENG8 mRNA (PMID 39836092)
- [sodium arsenite results in increased abundance of Arsenic] which results in increased expression of LEP mRNA (PMID 36989998)
- [sodium arsenite results in increased abundance of Arsenic] which results in increased expression of LEP protein (PMID 36989998)
- [sodium arsenite results in increased abundance of Arsenic] which results in decreased expression of LGALS1 mRNA (PMID 39836092)
- [[sodium arsenite results in increased abundance of Arsenic] co-treated with [manganese chloride results in increased abundance of Manganese]] results in decreased expression of LGALS2 mRNA (PMID 39836092)
- sodium arsenite results in decreased expression of and affects the splicing of LGALS3BP mRNA (PMID 25879800)
- [sodium arsenite results in increased abundance of Arsenic] which results in decreased expression of LGALS3BP mRNA (PMID 39836092)
- [sodium arsenite co-treated with dimethylarsine analog co-treated with methylarsine analog] affects the expression of LGALS8 mRNA (PMID 25873331)
- [sodium arsenite co-treated with monomethylarsonic acid co-treated with Cacodylic Acid] affects the expression of LGALS8 mRNA (PMID 23192986)
- [sodium arsenite co-treated with Tretinoin] results in increased expression of LGALS8 protein (PMID 39571964)
- [[sodium arsenite results in increased abundance of Arsenic] co-treated with [manganese chloride results in increased abundance of Manganese]] results in decreased expression of LGR4 mRNA (PMID 39836092)
- [sodium arsenite results in increased abundance of Arsenic] which results in decreased expression of LGR4 mRNA (PMID 39836092)
- [sodium arsenite co-treated with Tretinoin] results in decreased expression of LHPP protein (PMID 39571964)
- [[sodium arsenite results in increased abundance of Arsenic] co-treated with [manganese chloride results in increased abundance of Manganese]] results in decreased expression of LIFR mRNA (PMID 39836092)
- [sodium arsenite results in increased abundance of Arsenic] which results in decreased expression of LIFR mRNA (PMID 39836092)
- [sodium arsenite results in increased abundance of Arsenic] which results in decreased expression of LIG1 mRNA (PMID 39836092)
- sodium arsenite inhibits the reaction [Zinc binds to LIG3 protein] (PMID 36087615)
- [sodium arsenite results in increased abundance of Arsenic] which results in increased expression of LIG3 mRNA (PMID 39836092)
- [sodium arsenite co-treated with Tretinoin] results in decreased expression of LIMCH1 protein (PMID 39571964)
- [[sodium arsenite results in increased abundance of Arsenic] co-treated with [manganese chloride results in increased abundance of Manganese]] results in decreased expression of LIMCH1 mRNA (PMID 39836092)
- [sodium arsenite results in increased abundance of Arsenic] which results in decreased expression of LIMCH1 mRNA (PMID 39836092)
- sodium arsenite results in increased expression of and affects the splicing of LIMD1 mRNA (PMID 25879800)
- [[sodium arsenite results in increased abundance of Arsenic] co-treated with [manganese chloride results in increased abundance of Manganese]] results in increased expression of LIMS1 mRNA (PMID 39836092)
- [sodium arsenite results in increased abundance of Arsenic] which results in increased expression of LIMS1 mRNA (PMID 39836092)
- [[sodium arsenite results in increased abundance of Arsenic] co-treated with [manganese chloride results in increased abundance of Manganese]] results in increased expression of LINC01089 mRNA (PMID 39836092)
- [[sodium arsenite results in increased abundance of Arsenic] co-treated with [manganese chloride results in increased abundance of Manganese]] results in increased expression of LINC02693 mRNA (PMID 39836092)
- [sodium arsenite results in increased abundance of Arsenic] which results in increased expression of LINC02693 mRNA (PMID 39836092)
- [sodium arsenite results in increased abundance of Arsenic] which results in increased expression of LINC02881 mRNA (PMID 39836092)
- sodium arsenite results in decreased expression of and affects the splicing of LINGO2 mRNA (PMID 25879800)
- [sodium arsenite results in increased abundance of Arsenic] which results in decreased expression of LLGL1 mRNA (PMID 39836092)
- [sodium arsenite results in increased abundance of Arsenic] which results in increased expression of LMAN1 mRNA (PMID 39836092)
- [[sodium arsenite results in increased abundance of Arsenic] co-treated with [manganese chloride results in increased abundance of Manganese]] results in decreased expression of LMF2 mRNA (PMID 39836092)
- [sodium arsenite results in increased abundance of Arsenic] which results in decreased expression of LMF2 mRNA (PMID 39836092)
- [sodium arsenite results in increased abundance of Arsenic] which results in decreased expression of LMNA mRNA (PMID 39836092)
- [[sodium arsenite results in increased abundance of Arsenic] co-treated with [manganese chloride results in increased abundance of Manganese]] results in decreased expression of LMO4 mRNA (PMID 39836092)
- [sodium arsenite results in increased abundance of Arsenic] which results in decreased expression of LMO4 mRNA (PMID 39836092)
- [sodium arsenite results in increased abundance of Arsenic] which results in decreased expression of LMO7 mRNA (PMID 39836092)
- [[sodium arsenite results in increased abundance of Arsenic] co-treated with [manganese chloride results in increased abundance of Manganese]] results in decreased expression of LNPEP mRNA (PMID 39836092)
- [sodium arsenite results in increased abundance of Arsenic] which results in decreased expression of LNPEP mRNA (PMID 39836092)
- [[sodium arsenite results in increased abundance of Arsenic] co-treated with [manganese chloride results in increased abundance of Manganese]] results in increased expression of LONP1 mRNA (PMID 39836092)
- [sodium arsenite results in increased abundance of Arsenic] which results in increased expression of LONP1 mRNA (PMID 39836092)
- [[sodium arsenite results in increased abundance of Arsenic] co-treated with [manganese chloride results in increased abundance of Manganese]] results in decreased expression of LONRF2 mRNA (PMID 39836092)
- [sodium arsenite results in increased abundance of arsenite] which results in decreased expression of LORICRIN mRNA (PMID 32076005)
- [sodium arsenite results in increased abundance of Arsenic] which results in increased expression of LOX mRNA (PMID 39836092)
- [[sodium arsenite results in increased abundance of Arsenic] co-treated with [manganese chloride results in increased abundance of Manganese]] results in decreased expression of LOXL1 mRNA (PMID 39836092)
- [sodium arsenite results in increased abundance of Arsenic] which results in increased expression of LPAR1 mRNA (PMID 39836092)
- [[sodium arsenite results in increased abundance of Arsenic] co-treated with [manganese chloride results in increased abundance of Manganese]] results in decreased expression of LPCAT1 mRNA (PMID 39836092)
- [sodium arsenite results in increased abundance of Arsenic] which results in decreased expression of LPCAT1 mRNA (PMID 39836092)
- [sodium arsenite results in increased abundance of Arsenic] which results in decreased expression of LPCAT4 mRNA (PMID 39836092)
- [[sodium arsenite results in increased abundance of Arsenic] co-treated with [manganese chloride results in increased abundance of Manganese]] results in increased expression of LPGAT1 mRNA (PMID 39836092)
- [[sodium arsenite results in increased abundance of Arsenic] co-treated with [manganese chloride results in increased abundance of Manganese]] results in decreased expression of LPIN2 mRNA (PMID 39836092)
- sodium arsenite results in decreased expression of and affects the splicing of LPL mRNA (PMID 25879800)
- [[sodium arsenite results in increased abundance of Arsenic] co-treated with [manganese chloride results in increased abundance of Manganese]] results in decreased expression of LRATD2 mRNA (PMID 39836092)
- [sodium arsenite results in increased abundance of Arsenic] which results in decreased expression of LRATD2 mRNA (PMID 39836092)
- [sodium arsenite results in increased abundance of Arsenic] which results in decreased expression of LRBA mRNA (PMID 39836092)
- [[sodium arsenite results in increased abundance of Arsenic] co-treated with [manganese chloride results in increased abundance of Manganese]] results in decreased expression of LRCH3 mRNA (PMID 39836092)
- [[sodium arsenite results in increased abundance of Arsenic] co-treated with [manganese chloride results in increased abundance of Manganese]] results in increased expression of LRIF1 mRNA (PMID 39836092)
- [sodium arsenite results in increased abundance of Arsenic] which results in increased expression of LRIF1 mRNA (PMID 39836092)
- [[sodium arsenite results in increased abundance of Arsenic] co-treated with [manganese chloride results in increased abundance of Manganese]] results in increased expression of LRIG1 mRNA (PMID 39836092)
- [sodium arsenite results in increased abundance of Arsenic] which results in increased expression of LRIG1 mRNA (PMID 39836092)
- [[sodium arsenite results in increased abundance of Arsenic] co-treated with [manganese chloride results in increased abundance of Manganese]] results in decreased expression of LRIG3 mRNA (PMID 39836092)
- [sodium arsenite results in increased abundance of Arsenic] which results in decreased expression of LRIG3 mRNA (PMID 39836092)
- [[sodium arsenite results in increased abundance of Arsenic] co-treated with [manganese chloride results in increased abundance of Manganese]] results in decreased expression of LRP1 mRNA (PMID 39836092)
- [sodium arsenite results in increased abundance of Arsenic] which results in decreased expression of LRP1 mRNA (PMID 39836092)
- [sodium arsenite results in increased abundance of Arsenic] which results in increased expression of LRP11 mRNA (PMID 39836092)
- [[sodium arsenite results in increased abundance of Arsenic] co-treated with [manganese chloride results in increased abundance of Manganese]] results in increased expression of LRP12 mRNA (PMID 39836092)
- [sodium arsenite results in increased abundance of Arsenic] which results in increased expression of LRP12 mRNA (PMID 39836092)
- LRP6 mRNA alternative form promotes the reaction [sodium arsenite results in increased expression of VIM protein] (PMID 29216394)
- LRP6 mRNA alternative form promotes the reaction [sodium arsenite results in increased expression of ZEB1 protein] (PMID 29216394)
- [[sodium arsenite results in increased abundance of Arsenic] co-treated with [manganese chloride results in increased abundance of Manganese]] results in decreased expression of LRP6 mRNA (PMID 39836092)
- [[sodium arsenite results in increased abundance of Arsenic] co-treated with [manganese chloride results in increased abundance of Manganese]] results in increased expression of LRP8 mRNA (PMID 39836092)
- [sodium arsenite results in increased abundance of Arsenic] which results in increased expression of LRP8 mRNA (PMID 39836092)
- [sodium arsenite co-treated with Cadmium Chloride co-treated with chromic oxide co-treated with chromous chloride co-treated with lead acetate] results in increased expression of LRPAP1 mRNA (PMID 12634122)
- [[sodium arsenite results in increased abundance of Arsenic] co-treated with [manganese chloride results in increased abundance of Manganese]] results in decreased expression of LRRC1 mRNA (PMID 39836092)
- [[sodium arsenite results in increased abundance of Arsenic] co-treated with [manganese chloride results in increased abundance of Manganese]] results in decreased expression of LRRC14 mRNA (PMID 39836092)
- [sodium arsenite results in increased abundance of Arsenic] which results in decreased expression of LRRC14 mRNA (PMID 39836092)
- [sodium arsenite results in increased abundance of Arsenic] which results in decreased expression of LRRC20 mRNA (PMID 39836092)
- [[sodium arsenite results in increased abundance of Arsenic] co-treated with [manganese chloride results in increased abundance of Manganese]] results in decreased expression of LRRC37A3 mRNA (PMID 39836092)
- [sodium arsenite results in increased abundance of Arsenic] which results in decreased expression of LRRC37A3 mRNA (PMID 39836092)
- [[sodium arsenite results in increased abundance of Arsenic] co-treated with [manganese chloride results in increased abundance of Manganese]] results in decreased expression of LRRC37A4P mRNA (PMID 39836092)
- [sodium arsenite results in increased abundance of Arsenic] which results in decreased expression of LRRC37A4P mRNA (PMID 39836092)
- [sodium arsenite results in increased abundance of Arsenic] which results in decreased expression of LRRC37B mRNA (PMID 39836092)
- [[sodium arsenite results in increased abundance of Arsenic] co-treated with [manganese chloride results in increased abundance of Manganese]] results in increased expression of LRRC41 mRNA (PMID 39836092)
- [sodium arsenite results in increased abundance of Arsenic] which results in increased expression of LRRC41 mRNA (PMID 39836092)
- [[sodium arsenite results in increased abundance of Arsenic] co-treated with [manganese chloride results in increased abundance of Manganese]] results in increased expression of LRRC47 mRNA (PMID 39836092)
- [[sodium arsenite results in increased abundance of Arsenic] co-treated with [manganese chloride results in increased abundance of Manganese]] results in increased expression of LRRC58 mRNA (PMID 39836092)
- [sodium arsenite results in increased abundance of Arsenic] which results in increased expression of LRRC58 mRNA (PMID 39836092)
- [[sodium arsenite results in increased abundance of Arsenic] co-treated with [manganese chloride results in increased abundance of Manganese]] results in increased expression of LRRC8B mRNA (PMID 39836092)
- [sodium arsenite results in increased abundance of Arsenic] which results in increased expression of LRRC8B mRNA (PMID 39836092)
- [[sodium arsenite results in increased abundance of Arsenic] co-treated with [manganese chloride results in increased abundance of Manganese]] results in increased expression of LRRC8C mRNA (PMID 39836092)
- [sodium arsenite results in increased abundance of Arsenic] which results in increased expression of LRRC8C mRNA (PMID 39836092)
- [[sodium arsenite results in increased abundance of Arsenic] co-treated with [manganese chloride results in increased abundance of Manganese]] results in increased expression of LRRFIP2 mRNA (PMID 39836092)
- [sodium arsenite results in increased abundance of Arsenic] which results in increased expression of LRRFIP2 mRNA (PMID 39836092)
- sodium arsenite inhibits the reaction [LRRK2 protein binds to Guanosine Triphosphate] (PMID 24942733)
- sodium arsenite inhibits the reaction [LRRK2 protein binds to YWHAQ protein] (PMID 24942733)
- sodium arsenite promotes the reaction [LRRK2 protein binds to LRRK2 protein] (PMID 24942733)
- sodium arsenite promotes the reaction [LRRK2 protein binds to LRRK2 protein mutant form] (PMID 24942733)
- sodium arsenite promotes the reaction [LRRK2 protein binds to PPP1CA protein] (PMID 24942733)
- sodium arsenite promotes the reaction [LRRK2 protein binds to TUBG1 protein] (PMID 24942733)
- sodium arsenite results in decreased phosphorylation of and results in increased ubiquitination of LRRK2 protein (PMID 24942733)
- [[sodium arsenite results in increased abundance of Arsenic] co-treated with [manganese chloride results in increased abundance of Manganese]] results in decreased expression of LRTOMT mRNA (PMID 39836092)
- [sodium arsenite results in increased abundance of Arsenic] which results in decreased expression of LRTOMT mRNA (PMID 39836092)
- sodium arsenite promotes the reaction [LSG1 protein binds to Ribonucleotides] (PMID 30528433)
- [[sodium arsenite results in increased abundance of Arsenic] co-treated with [manganese chloride results in increased abundance of Manganese]] results in increased expression of LSM1 mRNA (PMID 39836092)
- [sodium arsenite results in increased abundance of Arsenic] which results in increased expression of LSM1 mRNA (PMID 39836092)
- [[sodium arsenite results in increased abundance of Arsenic] co-treated with [manganese chloride results in increased abundance of Manganese]] results in increased expression of LSM11 mRNA (PMID 39836092)
- [sodium arsenite results in increased abundance of Arsenic] which results in increased expression of LSM11 mRNA (PMID 39836092)
- [sodium arsenite results in increased abundance of Arsenic] which results in increased expression of LSM3 mRNA (PMID 39836092)
- [[sodium arsenite results in increased abundance of Arsenic] co-treated with [manganese chloride results in increased abundance of Manganese]] results in decreased expression of LSM4 mRNA (PMID 39836092)
- [sodium arsenite results in increased abundance of Arsenic] which results in decreased expression of LSM4 mRNA (PMID 39836092)
- [sodium arsenite results in increased abundance of Arsenic] which results in increased expression of LSM5 mRNA (PMID 39836092)
